nucleoside diphosphate phosphatase
Rhea reaction RHEA:36799

Enzyme classification: EC 3.6.1.6, nucleoside diphosphate phosphatase
Equation: a ribonucleoside 5'-diphosphate + H2O = a ribonucleoside 5'-phosphate + phosphate + H(+)
Left side:
- a ribonucleoside 5'-diphosphate [nucleoside 5'-diphosphate(3−)]: CHEBI:57930; formula C5H8O10P2R, charge -3; SMILES *[C@@H]1O[C@H](COP(=O)([O-])OP(=O)([O-])[O-])[C@@H](O)[C@H]1O
- H2O [water]: CHEBI:15377; formula H2O, charge 0; SMILES O
Right side:
- a ribonucleoside 5'-phosphate [nucleoside 5'-monophosphate(2−)]: CHEBI:58043; formula C5H8O7PR, charge -2; SMILES [1*][C@@H]1O[C@H](COP(=O)([O-])[O-])[C@@H](O)[C@H]1O
- phosphate [hydrogenphosphate]: CHEBI:43474; formula HO4P, charge -2; SMILES O=P([O-])([O-])O
- H(+) [hydron]: CHEBI:15378; formula H, charge 1; SMILES [H+]
Reaction SMILES (left to right): *[C@@H]1O[C@H](COP(=O)([O-])OP(=O)([O-])[O-])[C@@H](O)[C@H]1O.[H]O[H]>>[1*][C@@H]1O[C@H](COP(=O)([O-])[O-])[C@@H](O)[C@H]1O.O=P([O-])([O-])O.[H+]
Status: approved, chemically balanced.
Gene Ontology function: GO:0017110 nucleoside diphosphate phosphatase activity
Cross-references: EcoCyc NUCLEOSIDE-DIPHOSPHATASE-RXN; Reactome R-HSA-8850854.6; Reactome R-HSA-8851129.5; MetaCyc NUCLEOSIDE-DIPHOSPHATASE-RXN; KEGG R10442
Comment: RHEA:36799 part of RHEA:36795
General form of 5 reaction(s):
- GDP + H2O = GMP + phosphate + H(+) (RHEA:22156)
- IDP + H2O = IMP + phosphate + H(+) (RHEA:35207)
- ADP + H2O = AMP + phosphate + H(+) (RHEA:61436)
- UDP + H2O = UMP + phosphate + H(+) (RHEA:64876)
- CDP + H2O = CMP + phosphate + H(+) (RHEA:64880)

Enzymes curated in Swiss-Prot (132 proteins, 107 organisms):
- Gallus gallus (Chicken): ENTPD5, Ectonucleoside triphosphate diphosphohydrolase 5 (E1C1L6; physiological direction left-to-right; by similarity); ENTPD8, Ectonucleoside triphosphate diphosphohydrolase 8 (O93295; physiological direction left-to-right; experimental; PMID:11985621, PMID:16101300); ENTPD2, Ectonucleoside triphosphate diphosphohydrolase 2 (P79784; physiological direction left-to-right; by similarity)
- Homo sapiens (Human): ENTPD6, Ectonucleoside triphosphate diphosphohydrolase 6 (O75354; experimental; PMID:10948193, PMID:11041856, PMID:14529283); ENTPD3, Ectonucleoside triphosphate diphosphohydrolase 3 (O75355; physiological direction left-to-right; experimental; PMID:10231536, PMID:11300774, PMID:15966724, PMID:9675246); ENTPD5, Nucleoside diphosphate phosphatase ENTPD5 (O75356; physiological direction left-to-right; experimental; PMID:10400613, PMID:15698960); ENTPD1, Ectonucleoside triphosphate diphosphohydrolase 1 (P49961; physiological direction left-to-right; experimental; PMID:8529670, PMID:8626624, PMID:8955160, PMID:8996251, PMID:10636909); ENTPD8, Ectonucleoside triphosphate diphosphohydrolase 8 (Q5MY95; physiological direction left-to-right; experimental; PMID:17095758); CANT1, Soluble calcium-activated nucleotidase 1 (Q8WVQ1; experimental; PMID:12234496, PMID:15006348, PMID:15248776, PMID:16835225); ENTPD4, Ectonucleoside triphosphate diphosphohydrolase 4 (Q9Y227; physiological direction left-to-right; experimental; PMID:10858452, PMID:9556635); ENTPD2, Ectonucleoside triphosphate diphosphohydrolase 2 (Q9Y5L3; physiological direction left-to-right; experimental; PMID:10510450, PMID:12888562, PMID:16101300, PMID:18404504)
- Mus musculus (Mouse): Entpd2, Ectonucleoside triphosphate diphosphohydrolase 2 (O55026; physiological direction left-to-right; experimental; PMID:18404504, PMID:9624117); Entpd1, Ectonucleoside triphosphate diphosphohydrolase 1 (P55772; physiological direction left-to-right; by similarity); Entpd6, Ectonucleoside triphosphate diphosphohydrolase 6 (Q3U0P5; by similarity); Entpd3, Ectonucleoside triphosphate diphosphohydrolase 3 (Q8BFW6; physiological direction left-to-right; experimental; PMID:15130768); Entpd8, Ectonucleoside triphosphate diphosphohydrolase 8 (Q8K0L2; physiological direction left-to-right; experimental; PMID:15122917); Cant1, Soluble calcium-activated nucleotidase 1 (Q8VCF1; by similarity); Entpd4, Ectonucleoside triphosphate diphosphohydrolase 4 (Q9DBT4; physiological direction left-to-right; by similarity); Entpd5, Ectonucleoside triphosphate diphosphohydrolase 5 (Q9WUZ9; physiological direction left-to-right; experimental; PMID:10369669, PMID:21074248)
- Rattus norvegicus (Rat): Entpd2, Ectonucleoside triphosphate diphosphohydrolase 2 (O35795; physiological direction left-to-right; by similarity); Entpd1, Ectonucleoside triphosphate diphosphohydrolase 1 (P97687; physiological direction left-to-right; experimental; PMID:22100451, PMID:9221928, PMID:9364474); Entpd8, Ectonucleoside triphosphate diphosphohydrolase 8 (Q5DRK1; physiological direction left-to-right; experimental; PMID:17095758); Entpd5, Ectonucleoside triphosphate diphosphohydrolase 5 (Q6P6S9; physiological direction left-to-right; by similarity); Cant1, Soluble calcium-activated nucleotidase 1 (Q8K4Y7; experimental; PMID:12167635); Entpd6, Ectonucleoside triphosphate diphosphohydrolase 6 (Q9ER31; experimental; PMID:11042118)
- Staphylococcus aureus (strain N315): SA1684, Nucleoside triphosphate/diphosphate phosphatase (Q7A4T2; experimental; PMID:33955674)
- Staphylococcus aureus (strain NCTC 8325 / PS 47): SAOUHSC_02004, Nucleoside triphosphate/diphosphate phosphatase (Q2G2M8; experimental; PMID:27422825)
- Sus scrofa (Pig): ENTPD1, Ectonucleoside triphosphate diphosphohydrolase 1 (Q9MYU4; physiological direction left-to-right; experimental; PMID:10866813, PMID:8996251)
- Ailuropoda melanoleuca (Giant panda): ENTPD5, Ectonucleoside triphosphate diphosphohydrolase 5 (D2GZV9; physiological direction left-to-right; by similarity)
- Bacillus anthracis: BA_0527, Nucleoside triphosphate/diphosphate phosphatase (Q81YV4; by sequence model)
- Bacillus anthracis (strain A0248): BAA_0589, Nucleoside triphosphate/diphosphate phosphatase (C3PCY9; by sequence model)
- Bacillus anthracis (strain CDC 684 / NRRL 3495): BAMEG_4078, Nucleoside triphosphate/diphosphate phosphatase (C3LHA4; by sequence model)
- Bacillus cereus (strain 03BB102): BCA_0546, Nucleoside triphosphate/diphosphate phosphatase (C1EWG2; by sequence model)
- Bacillus cereus (strain AH187): BCAH187_A0583, Nucleoside triphosphate/diphosphate phosphatase (B7HU62; by sequence model)
- Bacillus cereus (strain AH820): BCAH820_0510, Nucleoside triphosphate/diphosphate phosphatase (B7JNG2; by sequence model)
- Bacillus cereus (strain ATCC 10987 / NRS 248): BCE_0582, Nucleoside triphosphate/diphosphate phosphatase (Q73DX8; by sequence model)
- Bacillus cereus (strain ATCC 14579 / DSM 31 / CCUG 7414 / JCM 2152 / NBRC 15305 / NCIMB 9373 / NCTC 2599 / NRRL B-3711): BC_0508, Nucleoside triphosphate/diphosphate phosphatase (Q81I89; by sequence model)
- Bacillus cereus (strain B4264): BCB4264_A0531, Nucleoside triphosphate/diphosphate phosphatase (B7H9S1; by sequence model)
- Bacillus cereus (strain G9842): BCG9842_B4794, Nucleoside triphosphate/diphosphate phosphatase (B7IW18; by sequence model)
- Bacillus cereus (strain Q1): BCQ_0555, Nucleoside triphosphate/diphosphate phosphatase (B9J2V8; by sequence model)
- Bacillus cereus (strain ZK / E33L): BCE33L0434, Nucleoside triphosphate/diphosphate phosphatase (Q63GB8; by sequence model)
- Bacillus cytotoxicus (strain DSM 22905 / CIP 110041 / 391-98 / NVH 391-98): Bcer98_0449, Nucleoside triphosphate/diphosphate phosphatase (A7GKZ6; by sequence model)
- Bacillus licheniformis (strain ATCC 14580 / DSM 13 / JCM 2505 / CCUG 7422 / NBRC 12200 / NCIMB 9375 / NCTC 10341 / NRRL NRS-1264 / Gibson 46): BLi00890, Nucleoside triphosphate/diphosphate phosphatase (Q65M90; by sequence model)
- Bacillus mycoides (strain KBAB4) (Bacillus weihenstephanensis): BcerKBAB4_0443, Nucleoside triphosphate/diphosphate phosphatase (A9VSS3; by sequence model)
- Bacillus pumilus (strain SAFR-032): BPUM_0817, Nucleoside triphosphate/diphosphate phosphatase (A8FB84; by sequence model)
- Bacillus subtilis (strain 168): ygaC, Nucleoside triphosphate/diphosphate phosphatase (Q796Z1; by sequence model)
- Bacillus thuringiensis (strain Al Hakam): BALH_0460, Nucleoside triphosphate/diphosphate phosphatase (A0R9G2; by sequence model)
- Bacillus thuringiensis subsp. konkukian (strain 97-27): BT9727_0438, Nucleoside triphosphate/diphosphate phosphatase (Q6HNT2; by sequence model)
- Bacillus velezensis (strain DSM 23117 / BGSC 10A6 / LMG 26770 / FZB42) (Bacillus amyloliquefaciens subsp. plantarum): RBAM_008770, Nucleoside triphosphate/diphosphate phosphatase (A7Z2N5; by sequence model)
- Bos taurus (Bovine): ENTPD8, Ectonucleoside triphosphate diphosphohydrolase 8 (A0JND9; physiological direction left-to-right; by similarity); ENTPD5, Ectonucleoside triphosphate diphosphohydrolase 5 (E1BPW0; physiological direction left-to-right; by similarity); ENTPD1, Ectonucleoside triphosphate diphosphohydrolase 1 (O18956; physiological direction left-to-right; by similarity)
- Caenorhabditis briggsae: mig-23, Nucleoside-diphosphatase mig-23 (Q617Y0)
- Caenorhabditis elegans: apy-1, Apyrase apy-1 (Q19202; curator inference; PMID:18216284); mig-23, Nucleoside-diphosphatase mig-23 (Q21815); uda-1, Nucleoside-diphosphatase uda-1 (Q9XU84)
- Enterococcus faecalis (strain ATCC 700802 / V583): EF_0697, Nucleoside triphosphate/diphosphate phosphatase (Q837X8; by sequence model)
- Geobacillus kaustophilus (strain HTA426): GK0468, Nucleoside triphosphate/diphosphate phosphatase (Q5L2S7; by sequence model)
- Geobacillus sp. (strain WCH70): GWCH70_0474, Nucleoside triphosphate/diphosphate phosphatase (C5D5T7; by sequence model)
- Geobacillus thermodenitrificans (strain NG80-2): GTNG_0473, Nucleoside triphosphate/diphosphate phosphatase (A4IKK1; by sequence model)
- Halalkalibacterium halodurans (strain ATCC BAA-125 / DSM 18197 / FERM 7344 / JCM 9153 / C-125) (Bacillus halodurans): BH0940, Nucleoside triphosphate/diphosphate phosphatase (Q9KEB3; by sequence model)
- Lactiplantibacillus plantarum (strain ATCC BAA-793 / NCIMB 8826 / WCFS1) (Lactobacillus plantarum): lp_1241, Nucleoside triphosphate/diphosphate phosphatase (Q88XG4; by sequence model)
- Lactobacillus johnsonii (strain CNCM I-12250 / La1 / NCC 533): LJ_1604, Nucleoside triphosphate/diphosphate phosphatase (Q74IG4; by sequence model)
- Lactococcus lactis subsp. cremoris (strain MG1363): llmg_1550, Nucleoside triphosphate/diphosphate phosphatase (A2RLF8; by sequence model)
- Lactococcus lactis subsp. cremoris (strain SK11): LACR_1055, Nucleoside triphosphate/diphosphate phosphatase (Q02ZN0; by sequence model)
- Lactococcus lactis subsp. lactis (strain IL1403) (Streptococcus lactis): yjjG, Nucleoside triphosphate/diphosphate phosphatase (Q9CGX3; by sequence model)
- Latilactobacillus sakei subsp. sakei (strain 23K) (Lactobacillus sakei subsp. sakei): LCA_1475, Nucleoside triphosphate/diphosphate phosphatase (Q38VK6; by sequence model)
- Ligilactobacillus salivarius (strain UCC118) (Lactobacillus salivarius): LSL_0370, Nucleoside triphosphate/diphosphate phosphatase (Q1WV02; by sequence model)
- Listeria innocua serovar 6a (strain ATCC BAA-680 / CLIP 11262): lin1795, Nucleoside triphosphate/diphosphate phosphatase (Q92AX3; by sequence model)
- Listeria monocytogenes serotype 4a (strain HCC23): LMHCC_0877, Nucleoside triphosphate/diphosphate phosphatase (B8DFN5; by sequence model)
- Listeria monocytogenes serotype 4b (strain CLIP80459): Lm4b_01701, Nucleoside triphosphate/diphosphate phosphatase (C1KVY6; by sequence model)
- Listeria monocytogenes serotype 4b (strain F2365): LMOf2365_1711, Nucleoside triphosphate/diphosphate phosphatase (Q71YY0; by sequence model)
- Listeria monocytogenes serovar 1/2a (strain ATCC BAA-679 / EGD-e): lmo1687, Nucleoside triphosphate/diphosphate phosphatase (Q8Y6J7; by sequence model)
- Listeria welshimeri serovar 6b (strain ATCC 35897 / DSM 20650 / CCUG 15529 / CIP 8149 / NCTC 11857 / SLCC 5334 / V8): lwe1705, Nucleoside triphosphate/diphosphate phosphatase (A0AJE1; by sequence model)
- Mesocricetus auratus (Golden hamster): ENTPD5, Ectonucleoside triphosphate diphosphohydrolase 5 (Q9QYC8; physiological direction left-to-right; by similarity)
- Oceanobacillus iheyensis (strain DSM 14371 / CIP 107618 / JCM 11309 / KCTC 3954 / HTE831): OB0899, Nucleoside triphosphate/diphosphate phosphatase (Q8CV58; by sequence model)
- Shouchella clausii (strain KSM-K16) (Alkalihalobacillus clausii): ABC1315, Nucleoside triphosphate/diphosphate phosphatase (Q5WIF2; by sequence model)
- Staphylococcus aureus (strain COL): SACOL1925, Nucleoside triphosphate/diphosphate phosphatase (Q5HEQ7; by sequence model)
- Staphylococcus aureus (strain JH1): SaurJH1_1955, Nucleoside triphosphate/diphosphate phosphatase (A6U2X1; by sequence model)
- Staphylococcus aureus (strain JH9): SaurJH9_1921, Nucleoside triphosphate/diphosphate phosphatase (A5IU33; by sequence model)
- Staphylococcus aureus (strain MRSA252): SAR1957, Nucleoside triphosphate/diphosphate phosphatase (Q6GFJ0; by sequence model)
- Staphylococcus aureus (strain MSSA476): SAS1789, Nucleoside triphosphate/diphosphate phosphatase (Q6G867; by sequence model)
- Staphylococcus aureus (strain MW2): MW1807, Nucleoside triphosphate/diphosphate phosphatase (Q7A0J0; by sequence model)
- Staphylococcus aureus (strain Mu3 / ATCC 700698): SAHV_1852, Nucleoside triphosphate/diphosphate phosphatase (A7X3Y3; by sequence model)
- Staphylococcus aureus (strain Mu50 / ATCC 700699): SAV1867, Nucleoside triphosphate/diphosphate phosphatase (Q99T12; by sequence model)
- Staphylococcus aureus (strain Newman): NWMN_1759, Nucleoside triphosphate/diphosphate phosphatase (A6QI49; by sequence model)
- Staphylococcus aureus (strain USA300 / TCH1516): USA300HOU_1862, Nucleoside triphosphate/diphosphate phosphatase (A8YY39; by sequence model)
- Staphylococcus aureus (strain USA300): SAUSA300_1848, Nucleoside triphosphate/diphosphate phosphatase (Q2FFM8; by sequence model)
- Staphylococcus aureus (strain bovine RF122 / ET3-1): SAB1800c, Nucleoside triphosphate/diphosphate phosphatase (Q2YU19; by sequence model)
- Staphylococcus carnosus (strain TM300): Sca_1440, Nucleoside triphosphate/diphosphate phosphatase (B9DMW9; by sequence model)
- Staphylococcus epidermidis (strain ATCC 12228 / FDA PCI 1200): SE_1551, Nucleoside triphosphate/diphosphate phosphatase (Q8CRW4; by sequence model)
- Staphylococcus epidermidis (strain ATCC 35984 / DSM 28319 / BCRC 17069 / CCUG 31568 / BM 3577 / RP62A): SERP1405, Nucleoside triphosphate/diphosphate phosphatase (Q5HN67; by sequence model)
- Staphylococcus haemolyticus (strain JCSC1435): SH1094, Nucleoside triphosphate/diphosphate phosphatase (Q4L7H2; by sequence model)
- Staphylococcus saprophyticus subsp. saprophyticus (strain ATCC 15305 / DSM 20229 / NCIMB 8711 / NCTC 7292 / S-41): SSP0926, Nucleoside triphosphate/diphosphate phosphatase (Q49YR2; by sequence model)
- Streptococcus agalactiae serotype III (strain NEM316): gbs0446, Nucleoside triphosphate/diphosphate phosphatase (Q8E6W2; by sequence model)
- Streptococcus agalactiae serotype Ia (strain ATCC 27591 / A909 / CDC SS700): SAK_0492, Nucleoside triphosphate/diphosphate phosphatase (Q3K2X3; by sequence model)
- Streptococcus agalactiae serotype V (strain ATCC BAA-611 / 2603 V/R): SAG0411, Nucleoside triphosphate/diphosphate phosphatase (Q8E1E5; by sequence model)
- Streptococcus equi subsp. equi (strain 4047): SEQ_1718, Nucleoside triphosphate/diphosphate phosphatase (C0M6F4; by sequence model)
- Streptococcus equi subsp. zooepidemicus (strain H70): SZO_04220, Nucleoside triphosphate/diphosphate phosphatase (C0MH45; by sequence model)
- Streptococcus equi subsp. zooepidemicus (strain MGCS10565): Sez_1542, Nucleoside triphosphate/diphosphate phosphatase (B4U4F8; by sequence model)
- Streptococcus gordonii (strain Challis / ATCC 35105 / BCRC 15272 / CH1 / DL1 / V288): SGO_0625, Nucleoside triphosphate/diphosphate phosphatase (A8AVW8; by sequence model)
- Streptococcus mutans serotype c (strain ATCC 700610 / UA159): SMU_1781, Nucleoside triphosphate/diphosphate phosphatase (Q8DSK1; by sequence model)
- Streptococcus pneumoniae (strain 70585): SP70585_1984, Nucleoside triphosphate/diphosphate phosphatase (C1C9H3; by sequence model)
- Streptococcus pneumoniae (strain ATCC 700669 / Spain 23F-1): SPN23F19250, Nucleoside triphosphate/diphosphate phosphatase (B8ZNK8; by sequence model)
- Streptococcus pneumoniae (strain ATCC BAA-255 / R6): spr1719, Nucleoside triphosphate/diphosphate phosphatase (Q8DNH5; by sequence model)
- Streptococcus pneumoniae (strain CGSP14): SPCG_1878, Nucleoside triphosphate/diphosphate phosphatase (B2ILZ2; by sequence model)
- Streptococcus pneumoniae (strain Hungary19A-6): SPH_2045, Nucleoside triphosphate/diphosphate phosphatase (B1I8B0; by sequence model)
- Streptococcus pneumoniae (strain JJA): SPJ_1836, Nucleoside triphosphate/diphosphate phosphatase (C1CGD3; by sequence model)
- Streptococcus pneumoniae (strain P1031): SPP_1932, Nucleoside triphosphate/diphosphate phosphatase (C1CML6; by sequence model)
- Streptococcus pneumoniae (strain Taiwan19F-14): SPT_1848, Nucleoside triphosphate/diphosphate phosphatase (C1CTD2; by sequence model)
- Streptococcus pneumoniae serotype 19F (strain G54): SPG_1812, Nucleoside triphosphate/diphosphate phosphatase (B5E217; by sequence model)
- Streptococcus pneumoniae serotype 2 (strain D39 / NCTC 7466): SPD_1706, Nucleoside triphosphate/diphosphate phosphatase (Q04IQ6; by sequence model)
- Streptococcus pneumoniae serotype 4 (strain ATCC BAA-334 / TIGR4): SP_1903, Nucleoside triphosphate/diphosphate phosphatase (Q97NV6; by sequence model)
- Streptococcus pyogenes serotype M1: SPy_1608, Nucleoside triphosphate/diphosphate phosphatase (Q99YP1; by sequence model)
- Streptococcus pyogenes serotype M12 (strain MGAS2096): MGAS2096_Spy1342, Nucleoside triphosphate/diphosphate phosphatase (Q1JAL4; by sequence model)
- Streptococcus pyogenes serotype M12 (strain MGAS9429): MGAS9429_Spy1315, Nucleoside triphosphate/diphosphate phosphatase (Q1JKR7; by sequence model)
- Streptococcus pyogenes serotype M18 (strain MGAS8232): spyM18_1617, Nucleoside triphosphate/diphosphate phosphatase (Q7CMZ3; by sequence model)
- Streptococcus pyogenes serotype M2 (strain MGAS10270): MGAS10270_Spy1437, Nucleoside triphosphate/diphosphate phosphatase (Q1JFQ7; by sequence model)
- Streptococcus pyogenes serotype M28 (strain MGAS6180): M28_Spy1362, Nucleoside triphosphate/diphosphate phosphatase (Q48S38; by sequence model)
- Streptococcus pyogenes serotype M3 (strain ATCC BAA-595 / MGAS315): SpyM3_1356, Nucleoside triphosphate/diphosphate phosphatase (P0DH22; by sequence model)
- Streptococcus pyogenes serotype M3 (strain SSI-1): SPs0505, Nucleoside triphosphate/diphosphate phosphatase (P0DH23; by sequence model)
- Streptococcus pyogenes serotype M4 (strain MGAS10750): MGAS10750_Spy1430, Nucleoside triphosphate/diphosphate phosphatase (Q1J5K6; by sequence model)
- Streptococcus pyogenes serotype M49 (strain NZ131): Spy49_1243, Nucleoside triphosphate/diphosphate phosphatase (B5XMG7; by sequence model)
- Streptococcus pyogenes serotype M5 (strain Manfredo): SpyM50469, Nucleoside triphosphate/diphosphate phosphatase (A2RD86; by sequence model)
- Streptococcus pyogenes serotype M6 (strain ATCC BAA-946 / MGAS10394): M6_Spy1367, Nucleoside triphosphate/diphosphate phosphatase (Q5XAR1; by sequence model)
- Streptococcus sanguinis (strain SK36): SSA_1832, Nucleoside triphosphate/diphosphate phosphatase (A3CPV9; by sequence model)
- Streptococcus suis (strain 05ZYH33): SSU05_0445, Nucleoside triphosphate/diphosphate phosphatase (A4VTH2; by sequence model)
- Streptococcus suis (strain 98HAH33): SSU98_0432, Nucleoside triphosphate/diphosphate phosphatase (A4VZQ1; by sequence model)
- Streptococcus thermophilus (strain ATCC BAA-250 / LMG 18311): stu0374, Nucleoside triphosphate/diphosphate phosphatase (Q5M5S9; by sequence model)
- Streptococcus thermophilus (strain ATCC BAA-491 / LMD-9): STER_0421, Nucleoside triphosphate/diphosphate phosphatase (Q03M63; by sequence model)
- Streptococcus thermophilus (strain CNRZ 1066): str0374, Nucleoside triphosphate/diphosphate phosphatase (Q5M192; by sequence model)
- Streptococcus uberis (strain ATCC BAA-854 / 0140J): SUB1373, Nucleoside triphosphate/diphosphate phosphatase (B9DV30; by sequence model)

Literature: PMID:15576788, PMID:8529670, PMID:14389272, PMID:11041856, PMID:10409709
